SBML model, repository sybila/biodivine-boolean-models: Signal Transduction in Fibroblasts (part 3 of 4)

Publication: PMID 18250321

This model represents a set of generic, commonly expressed receptor signaling pathways, including EGFR, G-protein-coupled receptor (alpha i, alpha q, alpha 12/13, and alpha s ligands), integrin, and stress pathways.

- Graf: level 1 if S_93 = 1 and S_99 = 1; otherwise 0
   inputs: Src (activates), Fak (activates)
   Graf is activated by Fak {[6, 4, 3, 8, 7]}. Fak must be phosphorylated by Src for Graf to be activated so Fak is AND with Src.
- PTP1b: level 1 if not (S_41 = 1 and S_16 = 1 or S_87 = 1) or not (S_16 = 1 or S_41 = 1 or S_87 = 1); otherwise 0
   inputs: EGF (inhibits), EGFR (inhibits), Stress (inhibits)
   PTP1b is active unless regulated by EGFR bound to its ligand [1], or stress [2].
- Mekk4: level 1 if S_91 = 1 or S_56 = 1; otherwise 0
   inputs: Cdc42 (activates), Rac (activates)
   Mekk4 is activated by Cdc42 OR Rac [2].
- RalBP1: level 1 if S_125 = 1; otherwise 0
   inputs: Ral (activates)
   RalBP1 is activated by Ral [2, 3, 1, 6].
- PKA: level 1 if S_38 = 1 and S_28 = 1 and not (S_131 = 1 and S_38 = 1) or S_19 = 1 and S_28 = 1 and not (S_131 = 1 and S_38 = 1); otherwise 0
   inputs: PKA (dual effect), cAMP (activates), PDK1 (activates), PP2A (inhibits)
   cAMP is absolutely required to be ON for PKA to be ON [10, 6, 15, 8, 18, 22, 17, 5] and will keep it ON, unless PP2A is present. PP2A is a negative regulator (dominant), and deactivates PKA if PKA is ON [19]. PDK1 is necessary for the assembly of the mature enzyme [20, 16, 9, 21, 12], but not sufficient for activity [15]. PDK1 only has an effect on inactive PKA [12, 14].
- PTPa: level 1 if S_55 = 1; otherwise 0
   inputs: PKC (activates)
   DEFAULT CONTENT
- PA: level 1 if S_63 = 1; otherwise 0
   inputs: PLD (activates)
   PLD creates/activates PA [19, 7, 5, 4, 8, 13, 14, 12, 15, 1, 9, 17, 2, 22, 16, 18, 20] when PA is OFF. Alternatively, PA can be produced from DAG with the help of DGK [19, 7, 3, 17, 6], however the PA produced frrom DAG is polyPA, which is not the same as monoPA produced by PLD. MonoPA seems to be the one regulating the Rho pathway [7, 11, 10]
- EGFR: level 1 if S_132 = 1 and S_119 = 1 and S_55 = 1 or S_86 = 1 and S_119 = 1 and S_55 = 1 or S_16 = 1 and not (S_55 = 1) or S_116 = 1 and S_119 = 1 and S_55 = 1; otherwise 0
   inputs: Ca (activates), EGF (activates), PKC (dual effect), alpha_iR (activates), alpha_1213R (activates), alpha_qR (activates)
   EGF dimerizes EGFRs and cuases internalizations which eventually interupts signalling from EGFR [28]. The stimulation of EGFR by EGF is not possible if PKC is ON. PKC phosphorylates EGFR_PM, which prevents EGFR_PM from dimerizing, thus being regulated by EGF.[28, 8, 12, 24, 26, 36] PTP1b is also a negative regulator of EGFR_PM, but there is no affect in vivo when it is knocked out [31], so it falls out of the logic. EGF is a positive regulator [4, 38, 30, 18, 36, 20, 8, 1, 5] unless, as mentioned above, PKC is ON. However, when PKC blocks the stimulation of EGFR by EGF, it makes it possible fo
- Talin: level 1 if S_42 = 1 and not (S_99 = 1) or S_126 = 1 and not (S_42 = 1); otherwise 0
   inputs: Talin (dual effect), Src (inhibits), PIP2_45 (activates)
   We are defining Talin as ON when it is able to bind Integrins [11, 12]. That means that if Talin was OFF, PIP2_45 is necessary and sufficient to turn it ON. If Talin was ON, and Src OFF, it implies that Talin is bound to Integrins which is sufficient for Talin to stay ON [5, 7, 16, 17, 1, 26, 15, 6, 29, 21, 26, 18, 19, 20]. Even though PIP2_45 can stabilize Talin binding to Integrins, it is not necessary for Talin to remain ON as we're defining it [1, 29]. Src needs to be OFF for Talin to remain ON because phosphorylation of Integrins by Src displaces Talin [, 26, 8, 10, 23, 13, 16, 17, 19]. T
- RGS: level 1 if S_79 = 1 and S_61 = 1; otherwise 0
   inputs: CaM (activates), PIP3_345 (activates)
   There are many different RGS's, each with different mechanisms of regulation. In the model, RGS will be an idealized version of RGS. PIP3_345 keeps RGS associated with the membrane [3, 4] and is a negative regulator [2, 5, 3]. RGS's may also bind to GPCR to dictate specificity in RGS-Ga interactions, but this binding is independent of the activation state of the GPCR [4] so it will be left out. CaM relieves the PIP3_345 mediated inhibition of RGS [1, 2, 3], and it is dominant over PIP3_345. After CaM activation, the idealized RGS is active to all Ga's.
- Pix_Cool: level 1 if S_137 = 1 and S_11 = 1 or S_61 = 1 and S_11 = 1; otherwise 0
   inputs: B_Parvin (activates), PIP2_34 (activates), PIP3_345 (activates)
   Pix_Cool activation requires PI3P's (the products of PI3K). This is necessary for the localization and/or orientation of Pix_Cool at the membrane [4, 8, 6, 5, 2]. However, PI3P's alone do not fully activate Pix_Cool [4]; B_Parvin binding is necessary as well [9]. After Pix_Cool is at the membrane, the presence of Gbg_i+Pak, Cdc42GTP/GDP, or RacGTP/GDP will cause Pix_Cool to be activated specifically for Rac, nonspecifically for Rac or Cdc42, or inhibited. Therefore, the only inputs to Pix_Cool will be PI3P's and B_Parvin. When B_Parvin AND {PIP3_345 OR PIP2_34} are ON, Pix_Cool will be 'ON' an
- Sek1: level 1 if S_83 = 1 and S_97 = 1 or S_51 = 1 and S_97 = 1 or S_24 = 1 and S_97 = 1 or S_36 = 1 and S_97 = 1 or S_89 = 1 and S_97 = 1 or S_136 = 1 and S_97 = 1 or S_84 = 1 and S_97 = 1 or S_95 = 1 and S_97 = 1 or S_69 = 1 and S_97 = 1; otherwise 0
   inputs: ASK1 (activates), MLK1 (activates), Mekk1 (activates), MLK2 (activates), Mekk3 (activates), Tpl2 (activates), TAK1 (activates), Mekk4 (activates), Mekk2 (activates), MLK3 (activates)
   MEKK1 [8, 12, 5, 15, 7, 14, 2, 11, 1, 6] OR MEKK2 [5, 15, 14, 6, 11] OR MEKK3 [5, 15, 14, 6, 11] OR MEKK4 [5, 15, 14, 6, 1] OR MLK3 [12, 11, 5, 15, 14, 1, 11] OR MLK2 [5, 15, 1, 11] OR MLK1 [15, 10] OR Tlp2 [12, 5, 15, 14, 6, 3, 11, 16, 9] OR TAK1 [12, 5, 15, 14, 1, 11, 1] activate Sek1. ASK1 also activate Sek1 [12, 5, 15, 14, 11, 1, 4, 6], and since ASK1 is required for p38/SAPK activation, ASK1 will be in an AND with the other activators.
- PIP_4: level 1 if S_104 = 1 and not (S_46 = 1) and S_137 = 1 and not (S_78 = 1 and S_46 = 1 or S_29 = 1 and S_46 = 1) or S_130 = 1 and not (S_46 = 1) and not (S_78 = 1 and S_46 = 1 or S_29 = 1 and S_46 = 1) or S_46 = 1 and not (S_29 = 1) and not (S_78 = 1) and not (S_78 = 1 and S_46 = 1 or S_29 = 1 and S_46 = 1); otherwise 0
   inputs: PTEN (activates), PI3K (inhibits), PIP_4 (dual effect), PIP2_34 (activates), PI4K (activates), PI5K (inhibits)
   PI3K [22, 26, 25, 30, 29, 15, 17, 32, 13, 4, 24, 11] OR PI5K [25, 10, 5, 6, 31, 7, 24, 8, 9, 3, 21, 14, 19] negatively regulate PIP4 by phosphorylation. PI4K [18, 25, 26, 10, 21, 14, 1, 19] OR (PTEN AND PIP2_34) [12, 29, 23, 20, 16, 24, 1, 16] are positive regulators of PIP4. The positive regulators are dominant to the negative ones when PIP4 is ON . Thus the negative regulators are dominant to the positive ones when PIP4 is OFF.
- p120RasGAP: level 1 if S_137 = 1 and not (S_99 = 1 or S_93 = 1) or S_41 = 1 and not (S_112 = 1 or S_99 = 1 or S_93 = 1) or S_119 = 1 and not (S_99 = 1 or S_93 = 1) or S_61 = 1 and not (S_99 = 1 or S_93 = 1) or S_126 = 1 and not (S_99 = 1 or S_93 = 1); otherwise 0
   inputs: Ca (activates), Src (inhibits), EGFR (activates), PIP2_34 (activates), Fak (inhibits), PIP2_45 (activates), SHP2 (inhibits), PIP3_345 (activates)
   DEFAULT CONTENT
- DOCK180: level 1 if S_108 = 1 and S_80 = 1 and S_61 = 1; otherwise 0
   inputs: Crk (activates), Cas (activates), PIP3_345 (activates)
   DOCK180 is activated by Crk[6, 5, 2, 10, 8] AND Cas[4, 6, 10, 8, 2] AND the recruitment to the plasma membrane by PIP3_345 [5, 9].
- B_Arrestin: level 1 if S_110 = 1 or S_74 = 1 or S_117 = 1 or S_15 = 1; otherwise 0
   inputs: Palpha_iR (activates), Palpha_sR (activates), Palpha_qR (activates), Palpha_1213R (activates)
   B_Arrestin is activated by GPCR's when they are phosphorylated by GRK [4, 3, 1, 2]. Therefore, Palpha-s_R OR Palpha-q_R OR Palpha-i_R OR Palpha-12_13_R need to be ON to activate B_Arrestin (for Palpha-s_R see alpha-s_R...).
- Mekk1: level 1 if S_118 = 1 or S_56 = 1 or S_6 = 1 and (S_113 = 1 or S_65 = 1) or S_52 = 1 or S_54 = 1 and (S_65 = 1 or S_113 = 1) or S_91 = 1 or S_65 = 1 and S_113 = 1 or S_122 = 1; otherwise 0
   inputs: Shc (activates), GCK (activates), Cdc42 (activates), Trafs (activates), NIK (activates), Rho (activates), Grb2 (activates), Ras (activates), Rac (activates)
   NIK [15, 9, 20, 17, 11, 16, 19], Rho [1], Rac [9, 1, 13, 10, 19], Cdc42 [9, 1, 13], Ras [9, 19, 8], Gck [17, 9, 19, 7], Trafs [9, 7, 2, 14, 19]), and Grb2 AND Shc [9, 3] can all activate Mekk1. They are all in an OR. Other interactions are either not clear in their effects (e.g., Fak [18]) or are accounted for elsewhere (e.g., RhoGEF [5]) and are not included as inputs.
- GCK: level 1 if S_122 = 1; otherwise 0
   inputs: Trafs (activates)
   GCK is activated by Trafs {[4], Lewis, [3], Lee}.
- PLA2: level 1 if S_67 = 1 and S_119 = 1 or S_21 = 1 and S_119 = 1 or S_61 = 1 and S_21 = 1 and S_126 = 1 or S_126 = 1 and S_67 = 1 and S_61 = 1; otherwise 0
   inputs: Ca (activates), Erk (activates), CaMK (activates), PIP2_45 (activates), PIP3_345 (activates)
   PLA2 is defined as ON when it is localized and activated. Ca OR (PIP2_45 AND PIP3_345) is required to localize PLA2 to the membrane [6, 9, 8]. Following its localization, PLA2 is activated by its phosphorylation by either Erk or CaMK. [8, 3, 7, 4, 1, 6, 5]
- Rho: level 1 if S_71 = 1 and not (S_103 = 1) and not (S_54 = 1) or S_54 = 1 and not (S_38 = 1) and not (S_34 = 1) and not (S_76 = 1); otherwise 0
   inputs: p115RhoGEF (activates), PKA (inhibits), Graf (inhibits), RhoGDI (inhibits), Rho (dual effect), p190RhoGAP (inhibits)
   PKA is a negative regulator [1, 11], and we are making it dominant (except when GDI is OFF) because it works through phosphorylation that enhances GDI binding [11, 17, 9]. Graf [6, 14, 4], p190RhoGap [20, 16, 18, 33, 22, 8, 28, 21, 24, 31], and RhoGDI [29, 5, 32, 26, 30, 8, 12] are negative regulators as well. If {p190RhoGap OR Graf are ON} AND Rho is ON, Rho will be OFF because they are both Gaps. If {Graf OR p190RhoGap are ON} AND RhoGDI is ON AND Rho is OFF, Rho will be OFF because Rho GDI will keep Rho in the GDP bound state. In the absence of the negative regulators, RhoGEF will turn Rho
- PKC: level 1 if S_138 = 1 and S_119 = 1 and S_9 = 1 and not (S_27 = 1 and S_55 = 1) or S_2 = 1 and S_9 = 1 and S_119 = 1 and not (S_27 = 1 and S_55 = 1) or S_55 = 1 and not (S_27 = 1) and not (S_131 = 1) and not (S_27 = 1 and S_55 = 1); otherwise 0
   inputs: Ca (activates), PKC_primed (activates), Trx (inhibits), PKC (dual effect), AA (activates), DAG (activates), PP2A (inhibits)
   Proposed narrative: PP2A and Trx (dominant) are negative regulators: both of them turn PKC OFF when PKC is ON. When PKC is ON, PP2A is OFF and Trx is OFF, PKC will be ON. PKC can be activated when PKC_primed AND Ca AND (DAG OR AA). Original narrative: DAG activates PKC [41, 47, 27, 14, 26, 22, 34, 10, 9, 13, 35, 24, 4, 32, 37, 17, 3, 36, 46, 21, 30]. Ca can activate PKC [6, 23, 35, 48, 15, 24, 5]. These two are an AND relation. PDK1 is associated with activation of PKC [9, 32, 42, 28, 25, 2, 31, 38], but it appears that PDK1 is necessary but not sufficient to activate inactive PKC [, 32], but
- Cdc42: level 1 if S_56 = 1 and S_44 = 1 and not (S_103 = 1) and not (S_103 = 1 and S_99 = 1) or S_44 = 1 and not (S_56 = 1) and not (S_91 = 1) and S_82 = 1 and S_92 = 1 and not (S_103 = 1 and S_99 = 1); otherwise 0
   inputs: Cdc42 (dual effect), Gbg_i (activates), RalBP1 (activates), Pix_Cool (dual effect), Graf (activates), Src (inhibits), PAK (activates), RhoGDI (inhibits), Rac (inhibits), p190RhoGAP (activates)
   RhoGDI is a dominant negative regulator of Cdc42 [32, 35, 33, 1, 7]. This is true whether Cdc42 is ON or OFF [9]. Src enhances RhoGDI's negative influence [17] and therefore will be required for RhoGDI to have any effect. RalBP1 [21, 15, 26, 22], p190RhoGap [30, 25], and Graf [3] are GAP's and therfore negative regulators. When Cdc42 is ON, they turn it OFF, unless Pix_Cool is ON to keep Cdc42 ON [24]. Pix_Cool is a GEF and therefore a positive regulator [27, 7, 24]. In order to regulate Cdc42, Pak and Gbg_i must be ON [24] and Rac AND Cdc42 must be OFF because when they are ON, the block the
- Gbg_1213: level 1 if S_135 = 1 or S_132 = 1 and not (S_135 = 1) and not (S_57 = 1); otherwise 0
   inputs: alpha_1213R (activates), Gbg_1213 (inhibits), Ga_1213 (dual effect)
   Gbg_12_13 is an idealized Gbg that specifically binds Ga_12_13. Gbg_12_13 is activated by the GPCR alpha-12_13_R when it is associated with Ga12_13 (i.e., when both Ga_12_13 and Gbg_12_13 are OFF). It is deactivated when Ga_12_13 is GDP-bound (OFF) unless they are both OFF and alpha-12_13_R is ON. If Ga_12_13 is ON, then Gbg_12_13 is separated and is ON. {[8, 1, 9, 6, 7, 3, 2]}
- Integrins: level 1 if S_42 = 1 and not (S_58 = 1) and not (S_25 = 1) and S_17 = 1 or S_99 = 1 and not (S_58 = 1) and not (S_17 = 1) and not (S_42 = 1) and not (S_25 = 1) and not (S_131 = 1) or S_131 = 1 and not (S_58 = 1) and S_17 = 1 and S_42 = 1 and S_25 = 1 or S_58 = 1 and not (S_99 = 1) and not (S_25 = 1); otherwise 0
   inputs: Integrins (dual effect), ECM (dual effect), Talin (dual effect), Src (dual effect), ILK (dual effect), PP2A (dual effect)
   Talin is required for (inside-out) activation of Integrins [42, 7, 31, 8, 17, 45, 20, 25, 28]. ECM is required for (outside-in) activation [16, 30, 29, 19, 10, 4, 43, 14, 6, 21, 40]. When Talin AND ECM are ON, Integrins are activated and clustered. That will define Integrins as ON for the model. Src deactivates Integrins by direct phosphorylation of Integrins that displaces Talin [34, 31, 46, 19, 44, 22, 24]. Src deactivation is dominant to Talin activation, but only when Integrins are ON [17]. ILK also phosphorylates Integrins [36, 12] and it is likely that that phosphorylation negatively reg
- PDE4: level 1 if S_50 = 1 and not (S_67 = 1) or S_38 = 1 and S_50 = 1; otherwise 0
   inputs: PKA (activates), Erk (inhibits), B_Arrestin (activates)
   Proposed new B_Arrestin turns PDE4 ON if Erk is OFF. PKA AND B_Arrestin are dominant to the negative regulation of Erk. Old B_Arrestin [3, 2] and PKA [2] are positive regulators of PDE4; Erk is a negative regulator [3, 2]. B_Arrestin is required for the recruitment of PDE4 [3] to the GPCR and is therefore necessary for PDE4 activation. PKA is dominant to Erk [2, 3].
- p38: level 1 if S_45 = 1 and not (S_131 = 1 or S_88 = 1) or S_22 = 1 and not (S_131 = 1 or S_88 = 1) or S_101 = 1 and not (S_131 = 1 or S_88 = 1); otherwise 0
   inputs: MKK3 (activates), MKK6 (activates), Sek1 (activates), MKPs (inhibits), PP2A (inhibits)
   DEFAULT CONTENT
- PIP3_345: level 1 if S_78 = 1 and S_137 = 1 and not (S_104 = 1 and S_61 = 1) or S_29 = 1 and S_126 = 1 and not (S_104 = 1 and S_61 = 1); otherwise 0
   inputs: PTEN (inhibits), PI3K (activates), PIP2_34 (activates), PI5K (activates), PIP2_45 (activates), PIP3_345 (inhibits)
   PI3K AND PIP2_45 can activate PIP3_345 [20, 36, 43, 37, 53, 17, 35, 11, 51, 58, 1, 24, 48, 41, 40, 57, 14, 18, 21, 13, 45, 29, 56, 2, 55, 34, 26, 30, 25, 10, 33, 7, 44, 12, 27, 15, 8, 46, 3, 54]. PI5K AND PIP2_34 can also activate [25, 4, 33]. PTEN is a negative regulator, but only if PIP3_345 was ON [6, 56, 49, 47, 32, 31, 26, 57, 29, 55, 16, 28, 53, 54, 38, 4, 12, 1, 33, 42, 52, 19, 5, 50]. PIP3_345 turns OFF if no stimuli is present [53].
- GRK: level 1 if S_57 = 1 and S_126 = 1 and not (S_67 = 1 or S_73 = 1) or S_82 = 1 and S_126 = 1 and not (S_67 = 1 or S_73 = 1) or S_50 = 1 and S_99 = 1 and not (S_67 = 1 or S_73 = 1) or S_1 = 1 and S_126 = 1 and not (S_67 = 1 or S_73 = 1) or S_64 = 1 and S_126 = 1 and not (S_67 = 1 or S_73 = 1); otherwise 0
   inputs: Gbg_i (activates), Gbg_q (activates), Gbg_s (activates), Src (activates), B_Arrestin (activates), Erk (inhibits), Gbg_1213 (activates), RKIP (inhibits), PIP2_45 (activates)
   We are modeling GRK mostly after GRK2. Erk negatively regulates GRK {[8]}. It will be made dominant. RKIP is also a negative regulator to inhibit GRK2 {[7, 4]} {Gbg_s OR Gbg_i OR Gbg_q OR Gbg_12_13} AND PIP2_45 positively regulate GRK {[2, 3]} B_Arrestin AND Src are positive regulators {[8, 9]}. PKC only enhances, so it is included as an input, but it drops out of the logic {[3]}.
- PLD: level 1 if S_111 = 1 and (S_61 = 1 or S_126 = 1) or S_55 = 1 and S_81 = 1 and (S_126 = 1 or S_61 = 1) and not (S_111 = 1) or S_54 = 1 and not (S_111 = 1) and S_81 = 1 and (S_61 = 1 or S_126 = 1) or S_91 = 1 and not (S_111 = 1) and S_81 = 1 and (S_61 = 1 or S_126 = 1) or S_56 = 1 and not (S_111 = 1) and S_81 = 1 and (S_61 = 1 or S_126 = 1); otherwise 0
   inputs: Actin (activates), Cdc42 (activates), PKC (activates), Rho (activates), ARF (dual effect), PIP2_45 (activates), Rac (activates), PIP3_345 (activates)
   PIP3_345 [6, 44, 27] OR PIP2_45 [25, 3, 27, 10, 13, 31, 14, 6, 38, 44, 22, 37, 18, 19, 34] are required (but not sufficient) for PLD activity. Required co-factors include ARF [43, 12, 3, 9, 13, 38, 39, 37, 21, 15, 7, 1, 25, 27, 31, 28, 42, 41, 19, 23, 34, 4, 44, 22] OR Rac[27, 43, 38, 44, 34, 24] OR Rho [11, 25, 7, 3, 43, 38, 44, 30, 16, 23, 19, 35, 34, 24] OR Cdc42 [34, 24, 43, 44, 33] OR PKC [43, 9, 15, 3, 5, 25, 27, 38, 39, 7, 41, 19, 35, 34, 44] OR {Ral AND ARF} [36, 8, 11, 3, 42, 19, 34, 17, 29]. Actin (when monomeric [OFF]) is a negative regulator [45, 34, 44], but ARF is dominant to it
- Gbg_q: level 1 if S_4 = 1 or S_116 = 1 and not (S_4 = 1) and not (S_64 = 1); otherwise 0
   inputs: Gbg_q (inhibits), Gaq (dual effect), alpha_qR (activates)
   Gbg_q is an idealized Gbg that specifically binds Gaq. Gbg_q is activated by the GPCR a1-AR when it is associated with Gaq (i.e., when both Gaq and Gbg_q are OFF). It is deactivated when Gaq is GDP-bound (OFF) unless they are both OFF and alpha-q_R is ON. If Gaq is ON, then Gbg_q is separated and is ON. {[8, 1, 9, 6, 7, 3, 2]}
- Grb2: level 1 if S_99 = 1 and S_93 = 1 or S_113 = 1 or S_41 = 1; otherwise 0
   inputs: Shc (activates), Src (activates), EGFR (activates), Fak (activates)
   Shc [29, 24, 3, 27, 26, 4, 15, 22, 7, 13, 23] OR EGFR [21, 25, 16, 24, 17, 1, 19] can activate Grb2. In an OR with these two is Fak AND Src [2, 9, 4, 10, 14, 6, 27]. Fak and Src are AND because after Fak is activated by integrins, Src must phosphorylate the sites of Fak that activate Grb2 [2, 8, 18, 11].
- RasGRF_GRP: level 1 if S_2 = 1 and S_56 = 1 or S_79 = 1 and S_56 = 1; otherwise 0
   inputs: Cdc42 (activates), CaM (activates), DAG (activates)
   RasGrf's and RasGrp's have different tissue distributions with differing amounts of information available on each. Therefore this node is a composite generalization of RasGrf's and RasGrp's designed to have a connection between calcium and Ras. Its inputs are CaM, DAG, and Cdc42. Based on the composite data, the logic will be that Cdc42 is a dominant negative regulator when Cdc42 is off [7], DAG OR CaM can activate RasGRF/RasGRP [3, 11].
- Erk: level 1 if S_67 = 1 and not (S_88 = 1 or S_131 = 1) or S_72 = 1; otherwise 0
   inputs: Mek (activates), Erk (activates), MKPs (inhibits), PP2A (inhibits)
   Mek activates Erk [24, 76, 36, 75, 28, 11, 12, 46, 53, 32, 42, 56, 57, 10, 30, 58, 74, 48, 50, 23, 38, 69, 35, 29, 22, 60, 44, 1, 49, 51, 67]. PP2A is a negative regulator [54, 43, 6, 48, 32, 44, 65, 73, 66, 16, 39] MKPs are negative regulators [54, 30, 64, 32, 65, 73, 38, 20, 29, 9, 59]. As far as dominance; if Erk is ON, then Mek is dominant to the negative regulators. If Erk is OFF, Mek is also dominant. If Erk is ON and everything else[pos. and negative] is OFF, Erk stays ON by itself.
- MLCK: level 1 if S_79 = 1 and not (S_38 = 1) and not (S_92 = 1) and not (S_92 = 1 or S_38 = 1) or S_67 = 1 and not (S_38 = 1) and not (S_92 = 1) and not (S_92 = 1 or S_38 = 1); otherwise 0
   inputs: PKA (inhibits), CaM (activates), PAK (inhibits), Erk (activates)
   PKA [9, 1, 12] OR PAK [7, 18, 22, 1, 21, 9, 19, 8] can turn OFF MLCK. We have them as dominant. When both of those negative regulators are OFF, Erk [13, 2, 10, 20, 14, 17, 15, 6] OR CaM [5, 7, 16, 11] will turn MLCK ON.
- MLK3: level 1 if S_91 = 1 or S_56 = 1 or S_127 = 1; otherwise 0
   inputs: Cdc42 (activates), IL1_TNFR (activates), Rac (activates)
   MLK3 is activated by Rac and Cdc42 [5, 4, 3, 2] or the IL1-TNFR [6].
- RhoK: level 1 if S_54 = 1; otherwise 0
   inputs: Rho (activates)
   Rho is a positive regulator [9, 3, 2, 8].
- p115RhoGEF: level 1 if S_135 = 1 and S_61 = 1; otherwise 0
   inputs: Ga_1213 (activates), PIP3_345 (activates)
   DEFAULT CONTENT
- Mek: level 1 if S_51 = 1 and S_105 = 1 and not (S_131 = 1 and S_72 = 1) or S_84 = 1 and S_105 = 1 and not (S_131 = 1 and S_72 = 1) or S_136 = 1 and S_105 = 1 and not (S_131 = 1 and S_72 = 1) or S_95 = 1 and not (S_131 = 1 and S_72 = 1) or S_105 = 1 and S_95 = 1 and not (S_131 = 1 and S_72 = 1) or S_92 = 1 and S_95 = 1 and not (S_131 = 1 and S_72 = 1); otherwise 0
   inputs: Mek (inhibits), Mekk1 (activates), Mekk3 (activates), Tpl2 (activates), PAK (activates), Raf (activates), Mekk2 (activates), PP2A (inhibits)
   PP2A is a negative regulator of Mek when it is ON [39, 46, 33, 36, 4, 61, 35, 12, 30]. Pak activates Mek [55, 24, 45, 2, 38] and is required, but not sufficient for Mek activity [8, 52, 2], however, reference [] shows that the presence of Pak is required for PDGF stimulation, not EGF. Therefore, PAK is in an AND with the Raf pathway, but the Raf pathway without PAK is sufficient to activate MEK without PAK activity. Raf can activate Mek [16, 65, 64, 20, 7, 9, 53, 47, 49, 26, 6, 14, 28, 51, 37, 63, 43, 24, 34, 41, 11, 56, 17, 57, 27, 42, 5, 25, 58, 2]. Tpl2 can as well [22, 53, 3, 41, 61, 60, 5
- RKIP: level 1 if S_55 = 1; otherwise 0
   inputs: PKC (activates)
   RKIP is 'ON' when it is phosphorylated by PKC. Therefore, PKC is a positive regulator of RKIP. [1, 3, 4, 2]
- Palpha_1213R: level 1 if S_132 = 1 and S_62 = 1; otherwise 0
   inputs: alpha_1213R (activates), GRK (activates)
   DEFAULT CONTENT
- PLC_B: level 1 if S_82 = 1 and S_75 = 1 and not (S_38 = 1 and not (S_4 = 1)) or S_4 = 1; otherwise 0
   inputs: PKA (inhibits), Gbg_i (activates), Gaq (dual effect), PLC_B (activates)
   Gaq turns on PLC_B [14, 5, 2, 7, 3, 9], and after PLC_B opens up (from the Gaq stimulation), Gbg_i can also activate it [9, 8]. Gbg_i cannot activate on it's own [12, 14, 13, 10]. Thus, if PLC_B is ON AND Gbg_i is ON, PLC_B will stay ON [10, 13]. PKA is negative [12, 1], but only if Gaq is off. So PKA is dominant to Gbg_i [13], but not Gaq [13].
- p190RhoGAP: level 1 if S_99 = 1 and (S_93 = 1 or not (S_76 = 1) or not (S_47 = 1)) or S_93 = 1 and S_99 = 1; otherwise 0
   inputs: Src (activates), Fak (activates), p120RasGAP (inhibits), p190RhoGAP (dual effect)
   DEFAULT CONTENT
- MLCP: level 1 if S_38 = 1 and S_70 = 1 and not (S_55 = 1 or S_105 = 1 or S_92 = 1 or S_25 = 1) or not (S_70 = 1 or S_38 = 1 or S_55 = 1 or S_92 = 1 or S_25 = 1 or S_105 = 1); otherwise 0
   inputs: RhoK (dual effect), PKA (dual effect), PKC (inhibits), PAK (inhibits), ILK (inhibits), Raf (inhibits)
   RhoK [8, 9, 1, 12, 7, 16, 10, 14, 6, 11] OR ILK [8, 4, 6] OR PAK [5, 15, 6] OR Raf [2, 15, 6] OR PKC [6, 11] are negative regulators. PKA counteracts the phosphorylation of MLCP by RhoK, therefore it is a positive regulator of MLCP, dominant to RhoK [6]. MLCP will be ON otherwise [11].
- PI5K: level 1 if S_40 = 1 or S_78 = 1 and S_42 = 1 or S_111 = 1 or S_99 = 1 and not (S_42 = 1) and S_93 = 1 and not (S_78 = 1) or S_70 = 1; otherwise 0
   inputs: RhoK (activates), PA (activates), Talin (dual effect), Src (activates), PI5K (dual effect), Fak (activates), ARF (activates)
   PI5K is activated by RhoK [18, 7, 32, 8, 29, 15, 4, 22, 6, 28], PA [15, 29, 16, 9, 34, 10, 19, 38, 18, 33, 37, 36, 28], and ARF [16, 5, 33, 34, 3, 38, 2, 36, 18, 28]. They all can activate PI5K independently [18], so they are in an OR relation. When PI5K is OFF and talin is OFF, then Src AND Fak can activate PI5K [35, 32, 27, 30, 11, 13, 18, 28]. When PI5K is ON and talin is ON, PI5K is localized to focal adhesions and ON [11, 13, 13, 24, 23, 14, 21, 35, 12, 26, 39, 18]. There is evidence that integrin and PI5K binding to talin is mutually exclusive, but it is not clear if this is the case [17
- CaM: level 1 if S_119 = 1; otherwise 0
   inputs: Ca (activates)
   CaM is activated by Ca [2, 5, 3, 1].
- Cas: level 1 if S_99 = 1 and S_93 = 1 and not (S_102 = 1 and S_80 = 1); otherwise 0
   inputs: PTPPEST (inhibits), Src (activates), Cas (inhibits), Fak (activates)
   Cas is activated by Src AND Fak [19, 8, 30, 24, 12, 6, 18, 13, 33, 16, 36, 23, 2, 32, 20, 14, 25, 37, 34, 10, 5, 7, 31, 15, 21, 3, 22, 11, 26, 9, 4]. PTPPEST deactivates Cas [30, 18, 13, 35, 1, 38, 33, 24, 29] after Cas has been activated. There is literature that says that PTP1b is also a negative regulator of Cas [30, 6, 27, 16, 28, 5], but there is a newer paper that shows it is not [17]. Therefore, PTP1b will be left out.
- Actin: level 1 if S_94 = 1 and S_96 = 1; otherwise 0
   inputs: Arp_23 (activates), Myosin (activates)
   Actin dynamics are very complicated and beyond the scope of this model. In this model Actin is only required for full focal adhesion formation. Therefore, Actin will be defined as ON when it is polymerized and bound to Myosin. Arp_2_3 is (mainly) responsible for polymerization [25, 5, 1, 11, 17, 13, 14], so Arp_2_3 AND Myosin will be the only two inputs.
- Gbg_i: level 1 if S_120 = 1 or S_86 = 1 and not (S_120 = 1) and not (S_82 = 1); otherwise 0
   inputs: Gai (dual effect), Gbg_i (inhibits), alpha_iR (activates)
   Gbg_i is an idealized Gbg that specifically binds Gai. Gbg_i is activated by the GPCR alpha-i_R when it is associated with Gai (i.e., when both Gai and Gbg_i are OFF). It is deactivated when Gai is GDP-bound (OFF) (and Gbg_is ON) unless they are both OFF and alpha-i_R is ON. If Gai is ON, then Gbg_i is separated and is ON. {[8, 1, 9, 6, 7, 3, 2]}
- MLK1: level 1 if S_91 = 1 or S_56 = 1; otherwise 0
   inputs: Cdc42 (activates), Rac (activates)
   MLK1 is activated by Rac OR Cdc42 [2].
- Mekk2: level 1 if S_65 = 1 and not (S_84 = 1) and S_41 = 1 or S_29 = 1 and S_41 = 1 and not (S_84 = 1) or S_33 = 1 and not (S_84 = 1) and S_41 = 1 or S_99 = 1 and not (S_84 = 1) and S_41 = 1; otherwise 0
   inputs: PI3K (activates), EGFR (activates), Src (activates), PLC_g (activates), Grb2 (activates), Mekk2 (inhibits)
   The regulation of Mekk2 is not clear. Mekk2 is associated with Lad in resting cells and Mekk2 must be associated with Lad to be activated. After activation, it is dissociated from Lad, but that dissociation is mediated by the activator, e.g., EGFR [2]. This appears to indicate that activation of Mekk2 by phosphorylation precludes subsequent activation by kinases. Thus, we will say that after Mekk2 is turned ON, it must then turn OFF on the next iteration. At that point Mekk2 can be activated again. Phosphorylation of Lad and Mekk2 by EGFR is necessary for the binding of effectors such as Src [
- Akt: level 1 if S_85 = 1 and not (S_131 = 1) or S_19 = 1 and S_99 = 1 and S_25 = 1 and (S_137 = 1 or S_61 = 1) and not (S_85 = 1) or S_109 = 1 and not (S_85 = 1) and S_99 = 1 and S_25 = 1 and (S_137 = 1 or S_61 = 1); otherwise 0
   inputs: CaMKK (activates), Src (activates), PIP2_34 (activates), ILK (activates), PDK1 (activates), Akt (dual effect), PIP3_345 (activates), PP2A (inhibits)
   PIP3_345 [14, 25, 23, 73, 54, 63, 75, 55, 62, 16, 46, 68, 7, 61, 67, 3, 47, 53, 69, 26, 28, 35, 72, 30] OR PIP2_34 localizes Akt to the membrane [26, 30, 53, 14, 71, 57, 16, 9, 47, 69, 8, 64, 30]. After Akt becomes localized at the membrane PDK1 must phosphorylate Akt for it to become active [10, 71, 15, 12, 47, 26, 25, 64, 38, 19, 43, 20, 57, 44, 16, 9, 5, 58, 31, 14, 48, 55, 54, 59, 61, 76, 69, 4, 13, 2, 74, 60, 35, 62, 40, 49, 30], but only if Akt was OFF [62]. Alternatively, CamKK can do that phosphorylation [26, 32, 76], so CamKK and PDK1 are in an OR. Finally, ILK [14, 20, 42, 61, 31, 65